Candidate Homo sapiens genes, from OCR of the figure and alias matching: MAL, CIT, HPR

Caption: Central carbon metabolism model for M. extorquens AM1 methylotrophic growth. Metabolites with * are precursors for biomass. Metabolites in bold are branch points. The model includes 114 reactions with 9 reversible reactions and 2 scramble reactions. 71 intracellular metabolites are included in the model. Methanol is oxidized to formate via the H4MPT pathway. Part of the formate pool is converted to CO2 by formate dehydrogenase. The other part is converted into methylene H4F via the H4F pathway, entering the serine cycle. The serine cycle is the main assimilation pathway, with the EMC pathway regenerating glyoxylate in an anaplerotic function. Portions of the TCA cycle, gluconeogenesis, and the pentose-phosphate cycle were also operating to provide intracellular metabolites for biomass
Paper: Difference in C3–C4 metabolism underlies tradeoff between growth rate and biomass yield in Methylobacterium extorquens AM1. Yanfen Fu, et al. BMC Microbiol. 2016;16:156. PMC4949768, F1
Pathway figure: Central carbon metabolism model for M
